Regulon: VF_1255 regulon
Species: Photobacterium profundum SS9
Database: RegPrecise 3
Biological process: Sugar utilization
Regulator family: LacI
Regulator locus tag: PBPRA2146
Regulog: VF_1255 - Vibrionales
Regulator type: Transcription factor
Regulation mode: repressor
Size: 2 genes in 1 operons
Method: comparative genomics reconstruction; positions are relative to the first gene's start codon

Regulated operons:
- nhaX-malY. Site: CTCATGTAACCGCTTACATGAA at -134 (score 7.6). Genes: nhaX (PBPRA2147): Predicted sugar transporter, Na+/H+ antiporter family; malY (PBPRA2148): beta-cystathionase; Maltose regulon modulator.
